Benzoic acid family
KEGG reference pathway map07110
Class: Pathway map

Compounds
* Anthranilate (C00108)
* 4-Hydroxybenzoate (C00156)

Related pathways
* Local analgesics (map07015)

References
* Sano T et al. [Medicinal Chemistry, an Introduction (7th ed)] (In Japanese) Nankodo (2002)
